Ortholog: DnaJ homolog subfamily C member 2
KEGG ortholog K09522
Symbol: DNAJC2

## Functional classification
KEGG Orthology (KO) > Brite Hierarchies > Protein families: genetic information processing > Chaperones and folding catalysts
Chaperones and folding catalysts > Heat shock proteins > HSP40 / DNAJ

## Genes in model organisms
Homo sapiens (human): DNAJC2
Mus musculus (house mouse): Dnajc2
Drosophila melanogaster (fruit fly): CG10565
Caenorhabditis elegans (nematode): dnj-11
Saccharomyces cerevisiae (budding yeast): ZUO1
Arabidopsis thaliana (thale cress): AT3G11450, AT5G06110
Rattus norvegicus (rat): Dnajc2
Danio rerio (zebrafish): dnajc2
Schizosaccharomyces pombe (fission yeast): zuo1
Oryza sativa japonica (Japanese rice): 9268633

## References
Hundley HA et al. Human Mpp11 J protein: ribosome-tethered molecular chaperones are ubiquitous. Science 308:1032-4 (2005) doi:10.1126/science.1109247
